Gene expression (Transcription)

Organism: Homo sapiens
Source: Reactome R-HSA-74160; GO: DNA-templated transcription (GO:0006351)

Gene expression encompasses transcription and translation and the regulation of these processes. RNA Polymerase I Transcription produces the large preribosomal RNA transcript (45S pre-rRNA) that is processed to yield 18S rRNA, 28S rRNA, and 5.8S rRNA, accounting for about half the RNA in a cell. RNA Polymerase II transcription produces messenger RNAs (mRNA) as well as a subset of non-coding RNAs including many small nucleolar RNAs (snRNA) and microRNAs (miRNA). RNA Polymerase III Transcription produces transfer RNAs (tRNA), 5S RNA, 7SL RNA, and U6 snRNA. Transcription from mitochondrial promoters is performed by the mitochondrial RNA polymerase, POLRMT, to yield long transcripts from each DNA strand that are processed to yield 12S rRNA, 16S rRNA, tRNAs, and a few RNAs encoding components of the electron transport chain. Regulation of gene expression can be divided into epigenetic regulation, transcriptional regulation, and post-transcription regulation (comprising translational efficiency and RNA stability). Epigenetic regulation of gene expression is the result of heritable chemical modifications to DNA and DNA-binding proteins such as histones. Epigenetic changes result in altered chromatin complexes that influence transcription. Gene Silencing by RNA mostly occurs post-transcriptionally but can also affect transcription. Small RNAs originating from the genome (miRNAs) or from exogenous RNA (siRNAs) are processed and transferred to the RNA-induced silencing complex (RISC), which interacts with complementary RNA to cause cleavage, translational inhibition, or transcriptional inhibition.

Child pathways:
- RNA Polymerase II Transcription
- Epigenetic regulation of gene expression
- RNA Polymerase I Transcription
- Gene Silencing by RNA
- RNA Polymerase III Transcription
- Transcription from mitochondrial promoters

Members (sub-pathways included) (1554): ABCA6, ABL1, ACSL1, ACSS3, ACTB, ACTL6A, ACTL6B, ADIPOQ, ADRM1, AEBP2, AFF4, AGO1, AGO2, AGO3, AGO4, AGPAT2, AGRP, AIFM2, AJUBA, AKAP8L, AKT1, AKT2, AKT3, ANAPC1, ANAPC10, ANAPC11, ANAPC15, ANAPC16, ANAPC2, ANAPC4, ANAPC5, ANAPC7, ANG, ANGPTL4, APAF1, APOE, AR, ARID1A, ARID1B, ARID2, ARID3A, ARID4B, ARNT, ARNT2, ASH2L, ASZ1, ATAD2, ATF2, ATF7IP, ATM, ATP1B4, ATR, ATRIP, ATXN3, AURKA, AURKB, AUTS2, AXIN1, BANP, BARD1, BAX, BAZ1B, BAZ2A, BBC3, BCDIN3D, BCL2L11, BCL2L14, BCL6, BCL7A, BCL7B, BCL7C, BDNF, BDP1, BGLAP, BID, BIRC5, BLK, BLM, BMAL1, BMI1, BMP2, BNIP3L, BOD1, BOD1L1, BRCA1, BRD1, BRD2, BRD7, BRF1, BRF2, BRIP1, BRPF1, BRPF3, BTG1, BTG2, C19orf84, CALM1, CAMK2A, CAMK2B, CAMK2D, CAMK2G, CAMK4, CARM1, CASP1, CASP10, CASP2, CASP6, CAT, CAV1, CAVIN1, CBFB, CBX2, CBX3, CBX4, CBX5, CBX6, CBX8, CCN2, CCNA1, CCNA2, CCNB1, CCNC, CCND1, CCND2, CCND3, CCNE1, CCNE2, CCNG1, CCNG2, CCNH, CCNK, CCNT1, CCNT2, CD36, CDC16, CDC23, CDC25C, CDC26, CDC27, CDC7, CDC73, CDK1, CDK12, CDK13, CDK2, CDK4, CDK5, CDK5R1, CDK6, CDK7, CDK8, CDK9, CDKN1A, CDKN1B, CDKN2A, CDKN2B, CEBPA, CEBPB, CGA, CGB3, CHD3, CHD4, CHEK1, CHEK2, CHM, CIDEC, CITED1, CITED2, CITED4, CLDN5, CLP1, CNOT1, CNOT10, CNOT11, CNOT12, CNOT2, CNOT3, CNOT4, CNOT6, CNOT6L, CNOT7, CNOT8, CNOT9, COL1A1, COL1A2, COX1, COX2, COX3, COX4I1, COX4I2, COX5A, COX5B, COX6A1, COX6A2, COX6B1, COX6B2, COX6C, COX7A1, COX7A2, COX7A2L, COX7B, COX7C, COX8A, COX8C, COXFA4, CPAP, CPSF1, CPSF2, CPSF3, CPSF4, CPSF6, CPSF7, CR1, CRADD, CRCP, CREB1, CREBBP, CRH, CSF1R, CSF2, CSNK2A1, CSNK2A2, CSNK2B, CSTF1, CSTF2, CSTF2T, CSTF3, CTDP1, CTLA4, CTNNB1, CTR9, CTSK, CTSL, CTSV, CUL1, CXXC1, CYCS, DAXX, DDB2, DDIT3, DDIT4, DDX21, DDX4, DEK, DGAT2, DGCR8, DICER1, DLL1, DLX5, DLX6, DNA2, DNMT1, DNMT3A, DNMT3B, DNMT3L, DPF1, DPF2, DPF3, DPY30, DR1, DROSHA, DYRK2, E2F1, E2F4, E2F5, E2F6, E2F7, E2F8, EAF1, EAF2, EED, EGFR, EHMT1, EHMT2, ELAC2, ELF1, ELF2, ELL, ELL2, ELL3, ELOA, ELOA2, ELOB, ELOC, ELOVL5, ENSG00000266658, EP300, EPC1, EPOP, ERBB2, ERCC2, ERCC3, ERCC6, ESR1, ESR2, ESRRA, ESRRB, ESRRG, EXO1, EZH1, EZH2, EZHIP, FABP4, FANCC, FANCD2, FANCI, FAS, FASLG, FBXO32, FIP1L1, FKBP5, FKBP6, FOS, FOXG1, FOXO1, FOXO3, FOXO4, FOXO6, FOXP3, FURIN, FZR1, G6PC1, G6PD, GAD1, GAD2, GADD45A, GAMT, GATA1, GATA2, GATA3, GATA4, GATAD2A, GATAD2B, GCK, GEM, GLI2, GLI3, GLS, GLS2, GP1BA, GPAM, GPI, GPRIN1, GPS2, GPX2, GRIA2, GRIN2A, GRIN2B, GSK3B, GSR, GTF2A1, GTF2A2, GTF2B, GTF2E1, GTF2E2, GTF2F1, GTF2F2, GTF2H1, GTF2H2, GTF2H3, GTF2H4, GTF2H5, GTF3A, GTF3C1, GTF3C2, GTF3C3, GTF3C4, GTF3C5, GTF3C6, H19, H2AB1, H2AC14, H2AC18, H2AC20, H2AC4, H2AC6, H2AC7, H2AJ, H2AX, H2AZ2, H2BC1, H2BC11, H2BC12, H2BC12L, H2BC13, H2BC14, H2BC15, H2BC17, H2BC21, H2BC26, H2BC3, H2BC4, H2BC5, H2BC9, H3-3A, H3C1, H3C15, H4C1, HAND2, HCFC1, HCFC2, HDAC1, HDAC10, HDAC11, HDAC2, HDAC3, HDAC4, HDAC5, HDAC6, HDAC7, HDAC8, HDAC9, HENMT1, HES1, HEY1, HEY2, HIGD1C, HIPK1, HIPK2, HIVEP3, HNF4A, HNF4G, HSP90AA1, HSPD1, HTT, HUS1, ICE1, ICE2, IFNG, IGFBP1, IGFBP3, IHH, IL2, IL2RA, IL3, IL6, ING2, ING5, INS, INTS1, INTS10, INTS11, INTS12, INTS13, INTS14, INTS2, INTS3, INTS4, INTS5, INTS6, INTS7, INTS8, INTS9, IPO8, IQSEC3, IRAK1, ITCH, ITGA2B, ITGA4, ITGA5, ITGAL, ITGBL1, IWS1, J01866, JAG1, JARID2, JMY, JUN, JUNB, KANSL1, KANSL2, KANSL3, KAT14, KAT2A, KAT2B, KAT5, KAT6A, KAT8, KCNIP3, KCTD1, KCTD15, KCTD6, KDM5B, KDM6A, KIT, KLF4, KMT2A, KMT2B, KMT2C, KMT2D, KMT5A, KRABD3, KRABD4, KRABD5, KRAS, L3MBTL1, L3MBTL2, LAMTOR1, LAMTOR2, LAMTOR3, LAMTOR4, LAMTOR5, LBR, LDB1, LEF1, LEO1, LGALS3, LIFR, LIPE, LMO1, LMO2, LOC100506403, LOC105376156, LPIN1, LPL, LSM10, LSM11, M11167, MAEL, MAF, MAGED1, MAML1, MAML2, MAML3, MAMLD1, MAP2K6, MAPK1, MAPK11, MAPK14, MAPK3, MAPKAP1, MAPKAPK5, MAX, MBD2, MBD3, MBIP, MCRS1, MDC1, MDM2, MDM4, MEAF6, MECP2, MED1, MED10, MED12, MED13, MED14, MED15, MED16, MED17, MED20, MED23, MED24, MED25, MED26, MED27, MED30, MED31, MED4, MED6, MED7, MED8, MEF2C, MEN1, MET, MGA, MGLL, MIR106A, MIR132, MIR137, MIR145, MIR17, MIR18A, MIR20A, MIR215, MIR224, MIR23B, MIR24-1, MIR24-2, MIR26A1, MIR26A2, MIR27A, MIR302B, MIR378A, MIR675, MLH1, MLLT1, MLLT3, MLST8, MMP13, MNAT1, MOBP, MORC2, MOV10, MOV10L1, MPHOSPH8, MRE11, MSH2, MSTN, MSX2, MTA1, MTA2, MTA3, MTERF1, MTF2, MTOR, MTREX, MYB, MYBBP1A, MYBL1, MYBL2, MYC, MYL9, MYO1C, NABP1, NABP2, NAMPT, NBN, NCBP1, NCBP2, NCOA1, NCOA2, NCOA3, NCOA6, NCOR1, NCOR2, NDRG1, NEDD4L, NELFA, NELFB, NELFCD, NELFE, NFATC2, NFE2, NFIA, NFIB, NFIC, NFIX, NFKB1, NFYA, NFYB, NFYC, NKX2-5, NKX3-2, NLRC4, NOC2L, NOP2, NOTCH1, NOTCH2, NOTCH3, NOTCH4, NPAS4, NPM1, NPPA, NPY, NR0B1, NR0B2, NR1D1, NR1D2, NR1H2, NR1H3, NR1H4, NR1I2, NR1I3, NR2C1, NR2C2, NR2C2AP, NR2E1, NR2E3, NR2F1, NR2F6, NR3C1, NR3C2, NR4A1, NR4A2, NR4A3, NR5A1, NR5A2, NR6A1, NRBF2, NRBP1, NUAK1, NUDT21, OCLN, OGT, OPRK1, OPRM1, PABPN1, PAF1, PAGR1, PAPOLA, PARP1, PAX5, PAXIP1, PBRM1, PCBP4, PCF11, PCGF2, PCGF5, PCGF6, PCK1, PCNA, PDK4, PDPK1, PERP, PEX11A, PF4, PGR, PHAX, PHC1, PHC2, PHC3, PHF1, PHF19, PHF20, PHF20L1, PHLDA1, PIDD1, PIN1, PINK1, PIP4K2A, PIP4K2B, PIP4K2C, PIP4P1, PITX2, PIWIL1, PIWIL2, PIWIL4, PLAGL1, PLD6, PLIN1, PLIN2, PLIN4, PLK2, PLK3, PLXNA4, PMAIP1, PML, PMS2, PNPLA2, POLR1A, POLR1B, POLR1C, POLR1D, POLR1E, POLR1F, POLR1G, POLR1H, POLR2A, POLR2B, POLR2C, POLR2D, POLR2E, POLR2F, POLR2G, POLR2H, POLR2I, POLR2J, POLR2K, POLR2L, POLR3A, POLR3B, POLR3C, POLR3D, POLR3E, POLR3F, POLR3G, POLR3GL, POLR3H, POLR3K, POLRMT, POMC, POU2F1, POU2F2, POU4F1, POU4F2, PPARA, PPARD, PPARG, PPARGC1A, PPARGC1B, PPHLN1, PPM1A, PPM1D, PPP1R13B, PPP1R13L, PPP2CA, PPP2CB, PPP2R1A, PPP2R1B, PPP2R5C, PRDM1, PRDM7, PRDX1, PRDX2, PRDX5, PRELID1, PRELID3A, PRKAA1, PRKAA2, PRKAB1, PRKAB2, PRKACA, PRKAG1, PRKAG2, PRKAG3, PRKCB, PRKCQ, PRKRA, PRMT1, PRMT5, PRMT6, PRR5, PSIP1, PSMA1, PSMA2, PSMA3, PSMA4, PSMA5, PSMA6, PSMA7, PSMB1, PSMB2, PSMB3, PSMB4, PSMB5, PSMB6, PSMB7, PSMC1, PSMC2, PSMC3, PSMC4, PSMC5, PSMC6, PSMD1, PSMD11, PSMD12, PSMD13, PSMD14, PSMD2, PSMD3, PSMD6, PSMD7, PSMD8, PTEN, PTPN1, PTPN11, PTPN4, PVALB, RABGGTA, RABGGTB, RAD1, RAD17, RAD50, RAD51, RAD51D, RAD9A, RAD9B, RAN, RARA, RARB, RARG, RB1, RBBP4, RBBP5, RBBP7, RBBP8, RBFOX1, RBFOX3, RBL1, RBL2, RBM14, RBM7, RBPJ, RBX1, RELA, REST, RET, RETN, RFC2, RFC3, RFC4, RFC5, RFFL, RGCC, RHEB, RHNO1, RICTOR, RING1, RMI1, RMI2, RNA45S5, RNF111, RNF2, RNF34, RNGTT, RNMT, RNU1-1, RNU11, RNU12, RNU2-1, RNU4-1, RNU4ATAC, RNU5A-1, RORA, RORB, RORC, RPA1, RPA2, RPA3, RPAP2, RPRD1A, RPRD1B, RPRD2, RPS27A, RPTOR, RRAGA, RRAGB, RRAGC, RRAGD, RRM2, RRM2B, RRN3, RRP8, RSPO3, RTF1, RUNX1, RUNX2, RUNX3, RXRA, RXRB, RXRG, RYBP, SAP130, SAP18, SAP30, SAP30BP, SAP30L, SATB2, SCD, SCD5, SCMH1, SCO2, SEM1, SERPINB13, SERPINE1, SESN1, SESN2, SESN3, SETD1A, SETD1B, SETD9, SETDB1, SF3B1, SFN, SGF29, SGK1, SIN3A, SIN3B, SIRT1, SIRT3, SKI, SKIC8, SKIL, SKP1, SKP2, SLBP, SLC2A3, SLC38A9, SMAD1, SMAD2, SMAD3, SMAD4, SMAD6, SMAD7, SMARCA2, SMARCA4, SMARCA5, SMARCB1, SMARCC1, SMARCC2, SMARCD1, SMARCD2, SMARCD3, SMARCE1, SMURF1, SMURF2, SMYD2, SNAPC1, SNAPC2, SNAPC3, SNAPC4, SNAPC5, SNRPB, SNRPD3, SNRPE, SNRPF, SNRPG, SNW1, SOCS3, SOCS4, SOD2, SOX2, SOX9, SP1, SP7, SPI1, SPOCD1, SPP1, SRC, SREBF1, SRF, SRRT, SS18, SS18L1, SSB, SSRP1, SST, SSU72, STAT1, STEAP3, STK11, STUB1, SUDS3, SUMO1, SUMO2, SUPT16H, SUPT4H1, SUPT5H, SUPT6H, SUV39H1, SUZ12, SYMPK, SYT10, TADA2A, TADA3, TAF1, TAF10, TAF11, TAF12, TAF13, TAF15, TAF1A, TAF1B, TAF1C, TAF1D, TAF1L, TAF2, TAF3, TAF4, TAF4B, TAF5, TAF6, TAF7, TAF7L, TAF8, TAF9, TAF9B, TAL1, TARBP2, TASOR, TASP1, TBL1X, TBL1XR1, TBP, TBX5, TCEA1, TCF12, TCF3, TCF7, TCF7L1, TCF7L2, TDG, TDRD1, TDRD12, TDRD6, TDRD9, TDRKH, TEAD1, TEAD2, TEAD3, TEAD4, TET1, TET2, TET3, TFAM, TFAP2A, TFAP2B, TFAP2C, TFAP2D, TFAP2E, TFB2M, TFDP1, TFDP2, TGFA, TGFB1, TGIF1, TGIF2, THBS1, THRA, THRB, THRSP, TIGAR, TJP1, TMEM219, TNFRSF10A, TNFRSF10B, TNFRSF10C, TNFRSF10D, TNFRSF18, TNRC6A, TNRC6B, TNRC6C, TOP3A, TOPBP1, TP53, TP53AIP1, TP53BP2, TP53I3, TP53INP1, TP53RK, TP63, TP73, TPX2, TRA-AGC1-1, TRA-CGC1-1, TRA-TGC1-1, TRD-GTC1-1, TRE-CTC1-1, TRE-TTC1-1, TRG-CCC1-1, TRG-GCC1-1, TRH-GTG1-1, TRI-TAT1-1, TRIAP1, TRIM28, TRIM33, TRIM63, TRK-TTT1-1, TRK-TTT3-1, TRL-CAG1, TRL-TAG1-1, TRM-CAT1-1, TRP-AGG1-1, TRP-TGG1-1, TRPC3, TRQ-CTG1-1, TRR-ACG1-1, TRR-CCG1-1, TRS-CGA1-1, TRS-GCT1-1, TRV-AAC1-1, TRV-CAC1-1, TRV-TAC1-1, TSC1, TSC2, TSN, TSNAX, TTC5, TTF1, TWIST1, TWIST2, TXN, TXNIP, TXNRD1, U13369, UBA52, UBB, UBC, UBE2C, UBE2D1, UBE2D3, UBE2E1, UBE2I, UBE2S, UBTF, UCMA, UHRF1, USP2, USP7, USP9X, UXT, V00589, V00590, VDR, VEGFA, VENTX, WDR33, WDR5, WDR82, WRN, WWOX, WWP1, WWTR1, X04293, X59360, X59361, XPO1, XPO5, YAF2, YAP1, YBX1, YEATS2, YEATS4, YES1, YWHAB, YWHAE, YWHAG, YWHAH, YWHAQ, YWHAZ, YY1, ZC3H8, ZCCHC8, ZFHX3, ZFP1, ZFP14, ZFP2, ZFP28, ZFP30, ZFP37, ZFP69, ZFP69B, ZFP90, ZFPM1, ZIK1, ZIM2, ZIM3, ZKSCAN1, ZKSCAN3, ZKSCAN4, ZKSCAN5, ZKSCAN7, ZKSCAN8, ZNF10, ZNF100, ZNF101, ZNF112, ZNF114, ZNF12, ZNF124, ZNF133, ZNF135, ZNF136, ZNF138, ZNF14, ZNF140, ZNF141, ZNF143, ZNF154, ZNF155, ZNF157, ZNF160, ZNF169, ZNF17, ZNF175, ZNF18, ZNF180, ZNF184, ZNF189, ZNF19, ZNF195, ZNF197, ZNF2, ZNF20, ZNF200, ZNF202, ZNF205, ZNF208, ZNF211, ZNF212, ZNF213, ZNF214, ZNF215, ZNF221, ZNF222, ZNF223, ZNF224, ZNF225, ZNF226, ZNF227, ZNF23, ZNF230, ZNF233, ZNF234, ZNF235, ZNF248, ZNF25, ZNF250, ZNF253, ZNF254, ZNF256, ZNF257, ZNF26, ZNF263, ZNF264, ZNF266, ZNF267, ZNF268, ZNF273, ZNF274, ZNF28, ZNF282, ZNF285, ZNF286A, ZNF287, ZNF3, ZNF30, ZNF300, ZNF302, ZNF304, ZNF311, ZNF317, ZNF320, ZNF324, ZNF324B, ZNF331, ZNF333, ZNF334, ZNF337, ZNF33A, ZNF33B, ZNF34, ZNF343, ZNF347, ZNF350, ZNF354A, ZNF354B, ZNF354C, ZNF37A, ZNF382, ZNF383, ZNF385A, ZNF394, ZNF398, ZNF41, ZNF415, ZNF416, ZNF417, ZNF418, ZNF419, ZNF420, ZNF425, ZNF426, ZNF429, ZNF43, ZNF430, ZNF431, ZNF432, ZNF433, ZNF436, ZNF439, ZNF440, ZNF441, ZNF442, ZNF443, ZNF445, ZNF446, ZNF45, ZNF454, ZNF460, ZNF461, ZNF468, ZNF470, ZNF471, ZNF473, ZNF479, ZNF480, ZNF483, ZNF484, ZNF485, ZNF486, ZNF490, ZNF492, ZNF493, ZNF496, ZNF500, ZNF506, ZNF510, ZNF514, ZNF517, ZNF519, ZNF521, ZNF528, ZNF529, ZNF530, ZNF534, ZNF540, ZNF543, ZNF544, ZNF546, ZNF547, ZNF548, ZNF549, ZNF550, ZNF551, ZNF552, ZNF554, ZNF555, ZNF556, ZNF557, ZNF558, ZNF559, ZNF560, ZNF561, ZNF562, ZNF563, ZNF564, ZNF565, ZNF566, ZNF567, ZNF568, ZNF569, ZNF570, ZNF571, ZNF573, ZNF577, ZNF582, ZNF583, ZNF584, ZNF585A, ZNF585B, ZNF586, ZNF587, ZNF589, ZNF595, ZNF596, ZNF597, ZNF599, ZNF600, ZNF605, ZNF606, ZNF607, ZNF610, ZNF611, ZNF613, ZNF614, ZNF615, ZNF616, ZNF619, ZNF620, ZNF621, ZNF624, ZNF625, ZNF626, ZNF627, ZNF641, ZNF649, ZNF655, ZNF658, ZNF658B, ZNF660, ZNF662, ZNF664, ZNF665, ZNF667, ZNF668, ZNF669, ZNF670, ZNF671, ZNF675, ZNF676, ZNF677, ZNF678, ZNF679, ZNF680, ZNF681, ZNF682, ZNF684, ZNF688, ZNF689, ZNF691, ZNF692, ZNF696, ZNF697, ZNF699, ZNF70, ZNF700, ZNF701, ZNF702P, ZNF703, ZNF704, ZNF705A, ZNF705D, ZNF705EP, ZNF705G, ZNF706, ZNF707, ZNF708, ZNF709, ZNF71, ZNF710, ZNF711, ZNF713, ZNF714, ZNF716, ZNF717, ZNF718, ZNF721, ZNF724, ZNF726, ZNF726P1, ZNF727, ZNF729, ZNF730, ZNF732, ZNF735, ZNF736, ZNF737, ZNF738, ZNF74, ZNF740, ZNF746, ZNF747, ZNF749, ZNF750, ZNF75A, ZNF75CP, ZNF75D, ZNF761, ZNF764, ZNF765, ZNF767P, ZNF77, ZNF770, ZNF771, ZNF772, ZNF773, ZNF774, ZNF775, ZNF776, ZNF777, ZNF778, ZNF782, ZNF785, ZNF786, ZNF79, ZNF790, ZNF791, ZNF792, ZNF793, ZNF799, ZNF804B, ZNF816, ZNF839, ZNF840P, ZNF860, ZNF875, ZNF92, ZNF93, ZNF99, ZSCAN25, ZSCAN32, ZZZ3
Human immunodeficiency virus 1 genes: EMBL:AF033819